RHEA:54196: N(6)-methyl-L-lysyl-[protein] + S-adenosyl-L-methionine = N(6),N(6)-dimethyl-L-lysyl-[protein] + S-adenosyl-L-homocysteine + H(+)

Left side:
- N(6)-methyl-L-lysyl-[protein]: GENERIC:13053; reactive part N(6)-methyl-L-lysine residue (CHEBI:61929)
- S-adenosyl-L-methionine [S-adenosyl-L-methionine zwitterion]: CHEBI:59789; formula C15H23N6O5S, charge 1; SMILES C[S+](CC[C@H]([NH3+])C(=O)[O-])C[C@H]1O[C@@H](n2cnc3c(N)ncnc32)[C@H](O)[C@@H]1O
Right side:
- N(6),N(6)-dimethyl-L-lysyl-[protein]: GENERIC:13827; reactive part N(6),N(6)-dimethyl-L-lysine residue (CHEBI:61976)
- S-adenosyl-L-homocysteine [S-adenosyl-L-homocysteine zwitterion]: CHEBI:57856; formula C14H20N6O5S, charge 0; SMILES Nc1ncnc2c1ncn2[C@@H]1O[C@H](CSCC[C@H]([NH3+])C(=O)[O-])[C@@H](O)[C@H]1O
- H(+) [hydron]: CHEBI:15378; formula H, charge 1; SMILES [H+]
Reaction SMILES (left to right): *N[C@@H](CCCC[NH2+]C)C(*)=O.C[S+](CC[C@H]([NH3+])C(=O)[O-])C[C@H]1O[C@@H](N2C=NC3=C2N=CN=C3N)[C@H](O)[C@@H]1O>>*N[C@@H](CCCC[NH+](C)C)C(*)=O.NC1=NC=NC2=C1N=CN2[C@@H]1O[C@H](CSCC[C@H]([NH3+])C(=O)[O-])[C@@H](O)[C@H]1O.[H+]
Status: approved, chemically balanced.
Cross-references: KEGG R04866
Comment: RHEA:54196 part of RHEA:54192
General form of 2 reaction(s):
- N(6)-methyl-L-lysyl-[histone] + S-adenosyl-L-methionine = N(6),N(6)-dimethyl-L-lysyl-[histone] + S-adenosyl-L-homocysteine + H(+) (RHEA:21696)
- N(6)-methyl-L-lysyl-[citrate synthase] + S-adenosyl-L-methionine = N(6),N(6)-dimethyl-L-lysyl-[citrate synthase] + S-adenosyl-L-homocysteine + H(+) (RHEA:55548)

Enzymes curated in Swiss-Prot (22 proteins, 11 organisms):
- Homo sapiens (Human): EEF1AKMT4, EEF1A lysine methyltransferase 4 (P0DPD7; experimental; PMID:28520920); METTL21C, Protein-lysine methyltransferase METTL21C (Q5VZV1; physiological direction left-to-right; experimental; PMID:32611769); METTL13, eEF1A lysine and N-terminal methyltransferase (Q8N6R0; physiological direction left-to-right; experimental; PMID:30143613, PMID:30612740); EEF1AKMT3, EEF1A lysine methyltransferase 3 (Q96AZ1; physiological direction left-to-right; experimental; PMID:28108655, PMID:28663172); PRDM9, Histone-lysine N-methyltransferase PRDM9 (Q9NQV7; physiological direction left-to-right; by similarity)
- Saccharomyces cerevisiae (strain ATCC 204508 / S288c) (Baker's yeast): EFM4, Protein-lysine N-methyltransferase EFM4 (P40516; experimental; PMID:38199565)
- Schizosaccharomyces pombe (strain 972 / ATCC 24843) (Fission yeast): clr4, Histone-lysine N-methyltransferase, H3 lysine-9 specific (O60016; experimental; PMID:28143796)
- Bos taurus (Bovine): EEF1AKMT3, EEF1A lysine methyltransferase 3 (A4FV98; physiological direction left-to-right; by similarity); METTL13, eEF1A lysine and N-terminal methyltransferase (A5PK19; by similarity); METTL21C, Protein-lysine methyltransferase METTL21C (A6QP81; physiological direction left-to-right; by similarity); EEF1AKMT4, EEF1A lysine methyltransferase 4 (P0DPE1; by similarity)
- Danio rerio (Zebrafish) (Brachydanio rerio): mettl13, eEF1A lysine and N-terminal methyltransferase (A5WVX1; by similarity); prdm9, Histone-lysine N-methyltransferase PRDM9 (Q6P2A1; physiological direction left-to-right; by similarity)
- Drosophila melanogaster (Fruit fly): CG2614, eEF1A lysine and N-terminal methyltransferase homolog (Q9VIK9; by similarity)
- Drosophila pseudoobscura pseudoobscura (Fruit fly): GA15401, eEF1A lysine and N-terminal methyltransferase homolog (Q29LW1; by similarity)
- Mus musculus (Mouse): Eef1akmt3, EEF1A lysine methyltransferase 3 (D3YWP0; physiological direction left-to-right; by similarity); Eef1akmt4, EEF1A lysine methyltransferase 4 (P0DPE0; by similarity); Mettl21c, Protein-lysine methyltransferase METTL21C (Q8BLU2; physiological direction left-to-right; by similarity); Mettl13, eEF1A lysine and N-terminal methyltransferase (Q91YR5; by similarity)
- Rattus norvegicus (Rat): Prdm9, Histone-lysine N-methyltransferase PRDM9 (P0C6Y7; physiological direction left-to-right; by similarity)
- Xenopus laevis (African clawed frog): mettl13, eEF1A lysine and N-terminal methyltransferase (Q6NTR1; by similarity)
- Xenopus tropicalis (Western clawed frog) (Silurana tropicalis): eef1akmt3, EEF1A lysine methyltransferase 3 (Q28IN4; physiological direction left-to-right; by similarity)

Literature: PMID:28753426, PMID:30143613
